Ortholog: fumarate hydratase, class I
KEGG ortholog K01676
Symbol: fumA, fumB
EC: 4.2.1.2

Reactions catalysed
- (S)-Malate <=> Fumarate + H2O (R01082)

Pathways
- Citrate cycle (TCA cycle) (map00020)
- Pyruvate metabolism (map00620)
- Carbon fixation pathways in prokaryotes (map00720)
- Metabolic pathways (map01100)
- Biosynthesis of secondary metabolites (map01110)
- Microbial metabolism in diverse environments (map01120)
- Carbon metabolism (map01200)

Modules
- Citrate cycle (TCA cycle, Krebs cycle) (M00009)
- Citrate cycle, second carbon oxidation, 2-oxoglutarate => oxaloacetate (M00011)
- Reductive citrate cycle (Arnon-Buchanan cycle) (M00173)
- Methylcitrate cycle (M00982)

Functional classification
- Enzymes > 4. Lyases > 4.2  Carbon-oxygen lyases > 4.2.1  Hydro-lyases > 4.2.1.2  fumarate hydratase

Genes in model organisms
- Escherichia coli K-12 MG1655: fumA, fumB
- Pseudomonas aeruginosa PAO1: PA4333

Cross-references
- COG: COG1838 COG1951
- GO: 0004333

References
- Tseng CP et al. Oxygen- and growth rate-dependent regulation of Escherichia coli fumarase (FumA, FumB, and FumC) activity. J Bacteriol 183:461-7 (2001) doi:10.1128/JB.183.2.461-467.2001
